Organisms with evidence: Datura stramonium, Lupinus angustifolius, Nicotiana tabacum
Source: PlantCyc 17.0

Reaction steps:
1. 5-amino-2-oxopentanoate => 1-pyrroline-2-carboxylate + H2O + H+
   no enzyme is linked to this step in the database
2. 1-pyrroline-2-carboxylate + NAD(P)H + 2 H+ => L-proline + NAD(P)+ (EC 1.5.1.49, 1.5.1.1)
   no enzyme is linked to this step in the database

This is the pathway L-proline biosynthesis IV

Identifier: PWY-4281
Pathway class: L-proline Biosynthesis
Expected taxonomic range: Viridiplantae
References: PMID 762087

Summary:
In plants proline can be synthesized from either glutamate [proline biosynthesis I] or ornithine [proline biosynthesis III]. In addition to the route from ornithine to proline described in [proline biosynthesis III] (via L-glutamate γ-semialdehyde and (S)-1-pyrroline-5-carboxylate), an additional route is believed to exist, as depicted in here. In this alternative ornithine route, the α-amino group of ornithine is lost, (opposed to the δ-amino group in the other route), giving rise to 2-keto-ornithine, which is then converted to proline via δ-(1)-pyrroline 2-carboxylate. This existence of this pathway is supported by radio tracer experiments. No information is available about the enzymes or genes of this pathway in plants.
